Reaction: propane-1,3-diamine + O2 + H2O = NH4(+) + H2O2 + 3-aminopropanaldehyde
Not balanced or not checked.

The same reaction in each source database:
- ModelSEED: H2O + O2 + 1,3-Propanediamine = NH3 + H2O2 + H+ + 3-aminopropanaldehyde

Names: 1,3-diaminopropane oxidase; 13DAMPPOX

Source identifiers: ModelSEED rxn13786
MetaNetX MNXR137719
